Ortholog: acetylserotonin O-methyltransferase
KEGG ortholog K29202
Symbol: MTS1
EC: 2.1.1.4

## Pathways
  Tryptophan metabolism (map00380)
  Metabolic pathways (map01100)
  Biosynthesis of secondary metabolites (map01110)

## Modules
  Melatonin biosynthesis, plants, tryptophan => serotonin => melatonin (M00936)

## Genes in model organisms
  Arabidopsis thaliana (thale cress): AT4G02405
  Oryza sativa japonica (Japanese rice): 4342830
